MIBiG BGC0002454: venturicidin D, venturicidin E, venturicidin F, venturicidin A

Organism: Streptomyces sp. NRRL S-4 (NCBI taxon 1519471)
Biosynthetic class: PKS
Locus: MT361594.1, positions 1-97575. Evidence linking the locus to the compound: Knock-out studies
Annotation: completeness unknown, quality questionable.

Compounds
- venturicidin D
- venturicidin E
- venturicidin F
- venturicidin A: SMILES CCC(=O)[C@@H](C)[C@H]([C@H](C)C[C@@H](C)[C@@H]1[C@@H](C[C@H](/C=C/[C@@H](CCC/C=C(/[C@@H]2C(=CC[C@@](O2)(CC(=O)O1)O)C)\C)O[C@H]3C[C@H]([C@@H]([C@H](O3)C)O)OC(=O)N)C)C)O; database ids npatlas:NPA006299

Genes, in cluster order
- QRI43520.1 (3606 aa, + strand): NRPS/PKS hybrid. predicted role: biosynthetic; domain order AMP-binding - ACP - PKS_KS(Hybrid-KS) - PKS_AT - PP-binding - Condensation_LCL - AMP-binding - PCP - Condensation_LCL
- venA (QRI43521.1; 265 aa, + strand): glucose-1-phosphate thymidylyltransferase. predicted role: biosynthetic, additional
- venB (QRI43522.1; 324 aa, + strand): dTDP-glucose 4,6-dehydratase. predicted role: biosynthetic, additional; domain order NAD_binding_4
- venC (QRI43523.1; 523 aa, - strand): ABC transporter ATP-binding protein. predicted role: transport
- venD (QRI43524.1; 575 aa, - strand): ABC transporter ATP-binding protein. predicted role: transport
- venE (QRI43525.1; 597 aa, - strand): carbamoyltransferase. predicted role: biosynthetic, additional; domains Carbam_trans_N
- venF (QRI43526.1; 3338 aa, - strand): type I polyketide synthase. predicted role: biosynthetic; domain order PKS_Docking_Nterm - PKS_KS(Modular-KS) - PKS_AT - PKS_DH - PKS_KR - PKS_PP - PKS_KS(Modular-KS) - PKS_AT - PKS_DH - ACP - Thioesterase
- venG (QRI43527.1; 3619 aa, - strand): type I polyketide synthase. predicted role: biosynthetic; domain order PKS_Docking_Nterm - PKS_KS(Modular-KS) - PKS_AT - PKS_DH - PKS_KR - ACP - PKS_KS(Modular-KS) - PKS_AT - PKS_DH - PKS_KR - PKS_PP - PKS_Docking_Cterm
- venH (QRI43528.1; 2182 aa, - strand): type I polyketide synthase. predicted role: biosynthetic; domain order PKS_Docking_Nterm - PKS_KS(Modular-KS) - PKS_AT - PKS_DH - PKS_ER - PKS_KR - PKS_PP - PKS_Docking_Cterm
- venI (QRI43529.1; 5514 aa, - strand): type I polyketide synthase. predicted role: biosynthetic; domain order PKS_Docking_Nterm - PKS_KS(Modular-KS) - PKS_AT - PKS_DH - PKS_ER - PKS_KR - PKS_PP - PKS_KS(Modular-KS) - PKS_AT - PKS_DH - PKS_KR - PKS_PP - PKS_KS(Modular-KS) - PKS_AT - PKS_KR - PKS_PP - PKS_Docking_Cterm
- venJ (QRI43530.1; 3745 aa, - strand): type I polyketide synthase. predicted role: biosynthetic; domain order PKS_Docking_Nterm - PKS_KS(Modular-KS) - PKS_AT - PKS_DH - PKS_ER - PKS_KR - PKS_PP - PKS_KS(Modular-KS) - PKS_AT - PKS_KR - PKS_PP - PKS_Docking_Cterm
- venK (QRI43531.1; 3658 aa, - strand): type I polyketide synthase. predicted role: biosynthetic; domain order PKS_KS(Hybrid-KS) - PKS_AT - ACP - PKS_KS(Modular-KS) - PKS_AT - ACP - PKS_KS(Modular-KS) - PKS_AT - PKS_KR - ACP - PKS_Docking_Cterm
- venL (QRI43532.1; 475 aa, + strand): dTDP-sugar-2,3-dehydratase
- venM (QRI43533.1; 341 aa, + strand): 3-ketoreductase. predicted role: biosynthetic, additional
- venN (QRI43534.1; 245 aa, + strand): 4-ketoreductase. predicted role: biosynthetic, additional; domains RmlD_sub_bind
- venO (QRI43535.1; 417 aa, + strand): glycosyltransferase. predicted role: biosynthetic, additional; domains Glyco_transf_28
- venP (QRI43536.1; 248 aa, + strand): thioesterase. predicted role: biosynthetic, additional; domain order Thioesterase
- venQ (QRI43537.1; 321 aa, - strand): endoglucanase
- venR (QRI43538.1; 343 aa, + strand): LacI family transcriptional regulator. predicted role: regulatory
- QRI43539.1 (61 aa, + strand): hypothetical protein
- QRI43540.1 (885 aa, - strand): AAA family ATPase. predicted role: regulatory

References: PMID 33356258, doi:10.1021/acs.jnatprod.0c01177